Reaction: H2O + O2 + 3,4-Dihydroxyphenylacetaldehyde <-> H2O2 + 3,4-Dihydroxybenzoate (SABIO-RK)

Arabidopsis thaliana: aldehyde oxidase (EC 1.2.3.1), AAO1 (Q7G193). Source: Functional Expression of Two Arabidopsis Aldehyde Oxidases in the Yeast Pichia pastoris (PMID 10739959).
  3,4-Dihydroxyphenylacetaldehyde + H2O + O2 => 3,4-Dihydroxybenzoate + H2O2; recombinant; pH 7.4, 60 °C; Km(3,4-Dihydroxyphenylacetaldehyde) 1.9e-05 M, Vmax 1.333e-07 mol s^-1 g^-1